MNXR168588: reaction in the MetaNetX namespace

Reaction: a fatty acid (MNXM1371144) + 1-O-alkyl-3-acyl-sn-glycerol (MNXM146048) = 1-O-alkyl-2,3-diacyl-sn-glycerol (MNXM145718) + H2O (WATER)
Not balanced or not checked.
Compounds:
- a fatty acid (MNXM1371144; chebi:28868), CO2*, charge -1, SMILES [*]C(=O)[O-]
- 1-O-alkyl-3-acyl-sn-glycerol (MNXM146048; chebi:77274), C4H6O4*2, charge 0, SMILES [*]OC[C@@H](O)COC([*])=O
- 1-O-alkyl-2,3-diacyl-sn-glycerol (MNXM145718; chebi:76585), C5H5O5*3, charge 0, SMILES [*]OC[C@H](COC([*])=O)OC([*])=O
- H2O (WATER; mnx:WATER), H2O, charge 0, SMILES [H]O[H]

The same reaction in each source database:
- Rhea 44940: 1-O-alkyl-2,3-diacyl-sn-glycerol + H2O = 1-O-alkyl-3-acyl-sn-glycerol + a fatty acid + H(+)
